resolvin D biosynthesis
Source: HumanCyc, through Pathway Commons. Organism: Homo sapiens.
Genes (4): ALOX12, ALOX15, ALOX5, GPX4
Small molecules (8): (4Z,7E,9E,11E,13Z,15E,17S,19Z)-7,8-epoxy-17-hydroxydocosahexaenoate; (4Z,7Z,10Z,13Z,15E,17S,19Z)-17-hydroperoxydocosahexaenoate; (4Z,7Z,10Z,13Z,16Z,19Z)-docosahexaenoate; 17(S)-HDoHE; glutathionate(1-); glutathione disulfide(2-); resolvin D1(1-); resolvin D2(1-)
Pathway Commons derived these pairs by rule from the database's reactions. Any PMIDs belong to those reactions, and may not test the pair.

Network:
ALOX12 catalyses a step that precedes the step catalysed by ALOX15 [PMID 12590139, 25036362, 32324389, 34029049]; GPX4 [PMID 2217179, 2318885, 2377602, 6816802, 7476373, 8334154 and 6 more].
ALOX15 catalyses a step that precedes the step catalysed by GPX4 [PMID 1662607, 2147774, 2217179, 2318885, 2377602, 2501828 and 13 more].
GPX4 catalyses a step that precedes the step catalysed by ALOX5 [PMID 8605014, 12391014, 12590139, 17114001, 20436486, 22450811 and 2 more].
(4Z,7Z,10Z,13Z,15E,17S,19Z)-17-hydroperoxydocosahexaenoate is consumed under control of GPX4.
17(S)-HDoHE is consumed under control of ALOX5 [PMID 12391014, 12590139].
glutathionate(1-) is consumed under control of GPX4 [PMID 2501828, 6816802, 7476373, 8428933, 8605014, 10549853 and 9 more].
(4Z,7Z,10Z,13Z,16Z,19Z)-docosahexaenoate is consumed under control of ALOX12 [PMID 17476353, 19103881, 25036362, 27791009, 32324389, 34029049]; ALOX15 [PMID 2147774, 12590139, 25713027].
(4Z,7E,9E,11E,13Z,15E,17S,19Z)-7,8-epoxy-17-hydroxydocosahexaenoate is used to produce resolvin D1(1-), resolvin D2(1-).
(4Z,7Z,10Z,13Z,15E,17S,19Z)-17-hydroperoxydocosahexaenoate is used to produce 17(S)-HDoHE, glutathione disulfide(2-).
glutathionate(1-) is used to produce 17(S)-HDoHE [PMID 8605014, 23201771, 24170573]; glutathione disulfide(2-) [PMID 31912, 237878, 807573, 932033, 1569062, 2501828 and 29 more].
(4Z,7Z,10Z,13Z,16Z,19Z)-docosahexaenoate is used to produce (4Z,7Z,10Z,13Z,15E,17S,19Z)-17-hydroperoxydocosahexaenoate.
ALOX12 controls production of (4Z,7Z,10Z,13Z,15E,17S,19Z)-17-hydroperoxydocosahexaenoate [PMID 34029049].
ALOX15 controls production of (4Z,7Z,10Z,13Z,15E,17S,19Z)-17-hydroperoxydocosahexaenoate [PMID 12590139].
ALOX5 controls production of (4Z,7E,9E,11E,13Z,15E,17S,19Z)-7,8-epoxy-17-hydroxydocosahexaenoate [PMID 8376607].
GPX4 controls production of 17(S)-HDoHE [PMID 8605014, 23201771, 24170573]; glutathione disulfide(2-) [PMID 2501828, 6816802, 7476373, 8428933, 8605014, 10549853 and 9 more].
(4Z,7Z,10Z,13Z,15E,17S,19Z)-17-hydroperoxydocosahexaenoate reacts with glutathionate(1-).